C1QBP
Organism: Homo sapiens
Identifier: Q07021
Protein name: Complement component 1 Q subcomponent-binding protein, mitochondrial

Regulation collected from pathway and interaction resources:
1. MMP14 (Matrix metalloproteinase-14) acts on C1QBP [HINT, HPRD, HPRD-phos, SPIKE; PMID 11773076, 12220632, 16713569]
2. PRKCZ (Protein kinase C zeta type) acts on C1QBP [HINT, HPRD, InnateDB, IntAct, PhosphoPoint, SPIKE; PMID 10831594, 25852190, 16713569]
3. IKBKB (Inhibitor of nuclear factor kappa-B kinase subunit beta) acts on C1QBP [PhosphoPoint, SPIKE; PMID 14743216, 17145710]
4. MAP3K14 (Mitogen-activated protein kinase kinase kinase 14) acts on C1QBP [PhosphoPoint, SPIKE; PMID 14743216, 17145710]
5. MAP3K3 (Mitogen-activated protein kinase kinase kinase 3) acts on C1QBP [PhosphoPoint, SPIKE; PMID 14743216, 17145710]
6. MAPK1 (Mitogen-activated protein kinase 1) acts on C1QBP [HPRD, InnateDB, PhosphoPoint, SPIKE; PMID 11866440, 16713569]
7. MAPK3 (Mitogen-activated protein kinase 3) acts on C1QBP [HPRD, InnateDB, PhosphoPoint, SPIKE; PMID 11866440, 16713569]
8. PRKCA (Protein kinase C alpha type) acts on C1QBP [HPRD, InnateDB, PhosphoPoint, SPIKE; PMID 10831594, 16713569]
9. PRKCD (Protein kinase C delta type) acts on C1QBP [HPRD, InnateDB, PhosphoPoint, SPIKE; PMID 10831594, 16713569]
10. PRKD1 (Serine/threonine-protein kinase D1) acts on C1QBP [HPRD, InnateDB, IntAct, Lit-BM-17, PhosphoPoint, SPIKE; PMID 10831594, 16713569]
11. RIPK3 (Receptor-interacting serine/threonine-protein kinase 3) acts on C1QBP [PhosphoPoint, SPIKE; PMID 14743216, 17145710]
12. ATM (Serine-protein kinase ATM) acts on C1QBP [SPIKE, iPTMnet; PMID 18070599]
13. C1QB (Complement C1q subcomponent subunit B) acts on C1QBP [CellTalkDB; PMID 31744753]
14. ESR1 (Estrogen receptor) regulates transcription of C1QBP [HTRIdb; PMID 18414489]
15. SP1 (Transcription factor Sp1) induces transcription of C1QBP [DoRothEA-A, HTRI, HTRIdb, TRRUST, DoRothEA confidence A; PMID 11278463]
16. Cleavage at Gly152 by MMP14 [HPRD; PMID 11773076]
17. Binding partners, no direction known: C1QBP [HINT, HPRD; PMID 10097078, 2372546, 32559765]; COIL [HPRD, SPIKE; PMID 16713569]; EXOSC6 [HPRD, SPIKE; PMID 15231747, 16713569]; GAB1 [HPRD, SPIKE; PMID 10747014, 16713569]; HABP4 [HINT, HPRD, Lit-BM-17, SPIKE; PMID 16455055, 19523114]; NFKBIE [Lit-BM-17, SPIKE; PMID 14743216, 21988832, 17145710]; PRRC2A [HPRD, SPIKE; PMID 14667819, 16713569]; SRSF1 [HPRD, SPIKE; PMID 10022843, 16713569]; VTN [HINT, IntAct; PMID 33961781, 8900153]; YBX1 [HINT, IntAct, SPIKE; PMID 23986595, 25497084, 33961781, 35271311, 21653829, 16713569]; YWHAB [DOMINO, HPRD, SPIKE; PMID 15324660]; YWHAG [DOMINO, HPRD, SPIKE; PMID 15324660]

Intercellular roles and location: extracellular, intracellular, plasma membrane, receptor, secreted